Casd1 (MGI:MGI:2384865)
GO-CAM causal activity model. Organism: Mus musculus.

Annotated activities:
- Casd1 has protein binding; input Pclo [physical interaction: PMID 19812333]
- Casd1 has protein binding; input Bsn [physical interaction: PMID 19812333]
- Casd1 has protein binding; input Unc13a [physical interaction: PMID 19812333]